Organism: Sulfurisphaera tokodaii (strain DSM 16993 / JCM 10545 / NBRC 100140 / 7) (Sulfolobus tokodaii)

Sub-pathway: (R)-mevalonate from acetyl-CoA
Step 2 of 3: Hydroxymethylglutaryl-CoA synthase, gene STK_13490, UniProt Q971K8, EC 2.3.3.10
  acetoacetyl-CoA + acetyl-CoA + H2O => (3S)-3-hydroxy-3-methylglutaryl-CoA + CoA + H(+) [RHEA:10188]
  Function: Catalyzes the condensation of acetyl-CoA with acetoacetyl-CoA to form 3-hydroxy-3-methylglutaryl-CoA (HMG-CoA). Functions in the mevalonate (MVA) pathway leading to isopentenyl diphosphate (IPP), a key precursor for the biosynthesis of isoprenoid compounds that are building blocks of archaeal membrane lipids.
  Evidence for the pathway: by sequence model

Pathway: (R)-mevalonate biosynthesis (metabolic intermediate biosynthesis) in Sulfurisphaera tokodaii (strain DSM 16993 / JCM 10545 / NBRC 100140 / 7) (Sulfolobus tokodaii).
